Organism: Plasmodium falciparum 3D7
Source: Malaria Parasite Metabolic Pathways (MPMP)

Proteins in the map:
- PF3D7_1429900: ADP-dependent DNA helicase RecQ
- PF3D7_0514100: ATP-dependent DNA helicase UvrD
- PF3D7_1227100
- PF3D7_1211300: DNA helicase MCM8, putative
- PF3D7_0416300
- PF3D7_0604600
- PF3D7_1112600
- PF3D7_1357500: DNA helicase, putative
- PF3D7_0818700: DNA helicase, putative
- PF3D7_1037600: TFIIH basal transcription factor complex helicase XBP subunit, putative
- PF3D7_1106700
- PF3D7_1010200: DNA2/NAM7 helicase, putative
- PF3D7_1302500: aaa domain-containing protein, putative
- PF3D7_0918600: ATP-dependent DNA helicase Q1; bloom protein homolog
- PF3D7_0504400: ATP-dependent helicase, putative
- PF3D7_0810600: ATP-dependent RNA helicase dbp1, putative
- PF3D7_0827000: ATP-dependent RNA helicase DBP10, putative
- PF3D7_1418900: ATP-dependent RNA helicase DBP4, putative
- PF3D7_1459000: ATP-dependent RNA helicase DBP5
- PF3D7_1307300: ATP-dependent RNA helicase dbp6
- PF3D7_0721300
- PF3D7_1332700: ATP-dependent RNA helicase DBP8, putative
- PF3D7_1241800
- PF3D7_0521700: ATP-dependent RNA helicase ddx1, putative
- PF3D7_1445900: ATP-dependent RNA helicase ddx17
- PF3D7_0320800: ATP-dependent RNA helicase DDX6
- PF3D7_0518500: ATP-dependent RNA helicase DDX23, putative
- PF3D7_0504200: ATP-dependent RNA helicase ddx27, putative
- PF3D7_0527900
- PF3D7_0321600: ATP-dependent RNA helicase ddx42, putative
- PF3D7_0218400: ATPdependent RNA helicase ddx47, putative
- PF3D7_0405000: ATP-dependent RNA helicase ddx51, putative
- PF3D7_0903400: ATP-dependent RNA helicase ddx60, putative
- PF3D7_0807100: parasite specific helicase 3
- PF3D7_1302700: ATP-dependent RNA helicase dhr1, putative
- PF3D7_0821300: ATP-dependent RNA helicase dhx36, putative
- PF3D7_0310500
- PF3D7_1251500: ATP-dependent RNA helicase drs1, putative
- PF3D7_0630900: ATP-dependent RNA helicase HAS1
- PF3D7_1445200: ATP-dependent RNA helicase MAK5, putative
- PF3D7_1021500: ATP-dependent RNA helicase ROK1, putative
- PF3D7_0623700: ATP-dependent RNA helicase suv3, putative
- PF3D7_0209800
- PF3D7_0602100
- PF3D7_0103600: ATP-dependent DNA/RNA helicase psh1
- PF3D7_1202000: ATP-dependent DNA/RNA helicase PSH2
- PF3D7_1419100: ATP-dependent RNA helicase ddx55
- PF3D7_0705600: RNA helicase, putative
- PF3D7_0508700: pre-mRNA-processing ATP-dependent RNA helicase PRP5, putative
- PF3D7_1364300: pre-mRNA-splicing factor ATP-dependent RNA helicase PRP16
- PF3D7_1231600: pre-mRNA-splicing factor ATP-dependent RNA helicase PRP2, putative
- PF3D7_1030100: pre-mRNA-splicing factor ATP-dependent RNA helicase PRP22, putative
- PF3D7_0917600: pre-mRNA-splicing factor ATP-dependent RNA helicase PRP43, putative
- PF3D7_0422500: pre-mRNA-splicing helicase BRR2, putative
- PF3D7_0411400: DEAD box ATP-dependent RNA helicase, putative
- PF3D7_1313400
- PF3D7_1324500: DEAD box helicase, putative
- PF3D7_1106600: DEAD/DEAH box helicase, putative
- PF3D7_0216000
- PF3D7_1425400: DEAD/DEAH box helicase, putative
- PF3D7_1031500
- PF3D7_1439100: DEAD/DEAH box helicase, putative
- PF3D7_1468700
- PF3D7_1408400: FANCJ-like helicase, putative
- PF3D7_0909900: helicase ski2w
- PF3D7_1234200
- PF3D7_0809700
- PF3D7_1106000: RuvB-like helicase 2
- PF3D7_1362200: RuvB-like helicase 3
- PF3D7_0624600: iswi chromatin-remodeling complex atpase
- PF3D7_1023900
- PF3D7_0820000: helicase SRCAP, putative Snf2-related CBP activator, putative
- PF3D7_0934100

The pathway described above is: Helicases

Category: Genetic Information Processing > Replication
